MNXR113572: tRNA-guanosine34:7-aminomethyl-7-carbaguanine tRNA-D-ribosyltransferase

Reaction: 7-aminomethyl-7-carbaguanine (MNXM1104395) + tRNA guanine (MNXM735035) = tRNA 7-aminomethyl-7-carbaguanine (MNXM114731) + H(+) (MNXM1) + guanine (MNXM733114)
Mass and charge balanced.
Compounds:
- 7-aminomethyl-7-carbaguanine (MNXM1104395; chebi:58703), C7H10N5O, charge 1, SMILES NC1=NC2=C(C(=O)N1)C(C[NH3+])=CN2
- tRNA guanine (MNXM735035; keggC:C01977), C20H30N5O20P3*2, charge 0, SMILES [*][C@@H]1O[C@H](COP(=O)(O)O[C@H]2[C@@H](O)[C@H](N3C=NC4=C3N=C(N)NC4=O)O[C@@H]2COP(=O)(O)O[C@H]2[C@@H](O)[C@H]([*])O[C@@H]2COP(=O)(O)O)[C@@H](O)[C@H]1O
- tRNA 7-aminomethyl-7-carbaguanine (MNXM114731; keggC:C20446), C22H34N5O20P3*2, charge 0, SMILES [*][C@@H]1O[C@H](COP(=O)(O)O[C@H]2[C@@H](O)[C@H](N3C=C(CN)C4=C3N=C(N)NC4=O)O[C@@H]2COP(=O)(O)O[C@H]2[C@@H](O)[C@H]([*])O[C@@H]2COP(=O)(O)O)[C@@H](O)[C@H]1O
- H(+) (MNXM1; mnx:PROTON), H, charge 1, SMILES [H+]
- guanine (MNXM733114; chebi:16235), C5H5N5O, charge 0, SMILES NC1=NC2=C(N=CN2)C(=O)N1
EC numbers: 2.4.2.29 (tRNA-guanosine(34) preQ1 transglycosylase)

The same reaction in each source database:
- KEGG R10209 (tRNA-guanosine34:7-aminomethyl-7-carbaguanine tRNA-D-ribosyltransferase): tRNA guanine + 7-Aminomethyl-7-carbaguanine <=> tRNA 7-aminomethyl-7-carbaguanine + Guanine
